L-proline biosynthesis II (from arginine)

Source: MetaCyc pathway diagram

Identifier: PWY-4981

Processes:
1. H2O + arg <=> L-citrulline + ammonium
   catalysed by: arginine deiminase; arginine deiminase (inhibited by Cd2+, L-ornithine, Zn2+, Pb2+); ArcA; ArcA (needs or is activated by AMP) (inhibited by Hg2+, carbamoyl phosphate, N-ethylmaleimide, Ag+, L-ornithine)
2. H+ + L-citrulline + phosphate <=> carbamoyl phosphate + L-ornithine
   catalysed by: ornithine carbamoyltransferase [mitochondrion]; ornithine carbamoyltransferase; ArgI (inhibited by L-norvaline, phosphate, a sulfhydryl reagent, N-δ-(phosphonoacetyl)-L-ornithine, Zn2+); ArgF; ArgF (inhibited by L-ornithine, 2-aminobutanoate, δ-N-(phosphonacetyl)-L-ornithine, Zn2+); ArgF (inhibited by Zn2+, N-δ-(phosphonoacetyl)-L-ornithine, a sulfhydryl reagent); OTCase (needs or is activated by 2-mercaptoethanol [mitochondrial matrix]) (inhibited by Zn2+ [mitochondrial matrix], L-norvaline [mitochondrial matrix], L-dithiothreitol [mitochondrial matrix]); ArcB; ArcB (needs or is activated by arg) (inhibited by CTP, phosphate, AMP, ADP, GTP, UTP, ATP)
3. pro + NAD(P)+ => (S)-1-pyrroline-5-carboxylate + 2 H+ + NAD(P)H
   catalysed by: pyrroline-5-carboxylate reductase
4. 2 H+ + H2O + L-citrulline => ammonium + CO2 + L-ornithine
   catalysed by: citrullinase
5. 2-oxoglutarate + L-ornithine <=> glu + L-glutamate-5-semialdehyde
   catalysed by: ornithine-δ-aminotransferase [mitochondrion]; ornithine aminotransferase; ornithine δ-aminotransferase; ornithine δ-aminotransferase (needs or is activated by PLP) (inhibited by val); ornithine δ-transaminase (inhibited by val); AruC (inhibited by N2-acetyl-L-Lysine, N-acetyl-L-ornithine, putrescine, L-2,4-diaminobutanoate, cadaverine); RocD
6. H+ + (S)-1-pyrroline-5-carboxylate + H2O => L-glutamate-5-semialdehyde
